Retinol derivative
KEGG drug group DG01604
Also called: Retinoid

Class
* Vitamin and mineral

Members
* Retinol (vit A)
* D06543  Vitamin A (USP)  <JP>
* D00164  Retinol palmitate (JP19)  <JP/US>
* D01621  Retinol acetate (JP19)
* D08477  Retinol propionate
* D01132  Tazarotene (JAN/USAN/INN)  <US>
* D00316  Etretinate (JAN/USAN/INN)  <JP>
* D02754  Acitretin (USP/INN)  <US>
* Tretinoin
* D00094  Tretinoin (JAN/USP/INN)  <JP/US>
* D01516  Tretinoin tocoferil (JAN)  <JP>
* D01112  Adapalene (JAN/USP/INN)  <JP/US>
* Isotretinoin
* D00348  Isotretinoin (JAN/USP)  <JP/US>
* D04636  Isotretinoin anisatil (USAN)
* D05082  Motretinide (USAN/INN)
* D11225  Trifarotene (USAN/INN)  <US>
* D02815  Alitretinoin (USAN)  <US>
* D03106  Bexarotene (JAN/USAN/INN)  <JP/US>
* D09365  Palovarotene (JAN/USAN/INN)  <JP/US>
* D03894  Doretinel (USAN/INN)
* D05402  Pelretin (USAN/INN)
* D04162  Fenretinide (USAN/INN)
* D06406  Peretinoin (JAN)
